NDUFA3: pathway-derived functional interactions
Reactome functional interaction network. Organism: Homo sapiens.

NDUFA3 is acted on by [activation] COQ10A, COQ10B, DMAC1, DMAC2, LYRM2, NDUFAF8, PYURF.
NDUFA3 is functionally linked, without direction, to [same complex, shared input] ACAD9, COA1, ECSIT, MT-ND1, MT-ND2, MT-ND3, MT-ND4, MT-ND5, MT-ND6, NDUFA12, NDUFA9, NDUFAF1, NDUFAF2, NDUFAF3, NDUFAF4, NDUFAF5, NDUFAF6, NDUFAF7, NDUFB6, NDUFS1, NDUFS2, NDUFS3, NDUFS4, NDUFS5, NDUFS6, NDUFS7, NDUFS8, NDUFV1, NDUFV2, NDUFV3, TIMMDC1, TMEM126B, TMEM186.
NDUFA3 is functionally linked, without direction, to [same complex] NDUFA1, NDUFA10, NDUFA11, NDUFA13, NDUFA2, NDUFA5, NDUFA6, NDUFA7, NDUFA8, NDUFAB1, NDUFB1, NDUFB10, NDUFB11, NDUFB2, NDUFB3, NDUFB4, NDUFB5, NDUFB7, NDUFB8, NDUFB9, NDUFC1, NDUFC2.